L-arginine biosynthesis in Campylobacter jejuni subsp. doylei (strain ATCC BAA-1458 / RM4099 / 269.97)

Class: Amino-acid biosynthesis

Sub-pathway: L-arginine from L-ornithine and carbamoyl phosphate
Step 2 of 3: Argininosuccinate synthase, gene argG (JJD26997_1334), UniProt A7H4E9, EC 6.3.4.5
  L-citrulline + L-aspartate + ATP = 2-(N(omega)-L-arginino)succinate + AMP + diphosphate + H(+) [RHEA:10932]
  Location: Cytoplasm
  Evidence for the pathway: by sequence model
Step 3 of 3: Argininosuccinate lyase, gene argH (JJD26997_0883), UniProt A7H3C0, EC 4.3.2.1
  2-(N(omega)-L-arginino)succinate = fumarate + L-arginine [RHEA:24020]
  Location: Cytoplasm
  Evidence for the pathway: by sequence model

Sub-pathway: N(2)-acetyl-L-ornithine from L-glutamate
Step 2 of 4: Acetylglutamate kinase, gene argB (JJD26997_0224), UniProt A7H1S5, EC 2.7.2.8
  N-acetyl-L-glutamate + ATP = N-acetyl-L-glutamyl 5-phosphate + ADP [RHEA:14629]
  Location: Cytoplasm
  Function: Catalyzes the ATP-dependent phosphorylation of N-acetyl-L-glutamate.
  Evidence for the pathway: by sequence model
Step 3 of 4: N-acetyl-gamma-glutamyl-phosphate reductase, gene argC (JJD26997_0222), UniProt A7H1S3, EC 1.2.1.38
  N-acetyl-L-glutamate 5-semialdehyde + phosphate + NADP(+) = N-acetyl-L-glutamyl 5-phosphate + NADPH + H(+) [RHEA:21588]
  Location: Cytoplasm
  Function: Catalyzes the NADPH-dependent reduction of N-acetyl-5-glutamyl phosphate to yield N-acetyl-L-glutamate 5-semialdehyde.
  Evidence for the pathway: by sequence model
